Reaction: p-cymene,ferredoxin:oxygen oxidoreductase (methyl-hydroxylating)
KEGG reaction R05266

## Equation
p-Cymene + Oxygen + 2 Reduced ferredoxin + 2 H+ <=> p-Cumic alcohol + 2 Oxidized ferredoxin + H2O

## Compounds
- H2O (C00001, H2O)
- Oxygen (C00007, O2)
- H+ (C00080, H)
- Reduced ferredoxin (C00138)
- Oxidized ferredoxin (C00139)
- p-Cymene (C06575, C10H14)
- p-Cumic alcohol (C06576, C10H14O)

## Substrate-product pairs
- p-Cymene / p-Cumic alcohol (RC00269)

## Pathways
- Xylene degradation (map00622)
- Metabolic pathways (map01100)
- Microbial metabolism in diverse environments (map01120)
- Degradation of aromatic compounds (map01220)

## Modules
- Cymene degradation, p-cymene => p-cumate (M00419)

## Enzymes
- p-cymene methyl-monooxygenase (EC 1.14.15.25)

## Orthologs
- p-cymene methyl-monooxygenase (cymAa, K10616)
- p-cymene methyl-monooxygenase electron transfer component (cymAb, K18293)

## Cross-references
- RHEA: 51607
